Compound: D-Alanyl-D-serine
KEGG compound C19719

Properties:
Formula: C6H12N2O4
Exact mass: 176.0797
Mol weight: 176.17

Reactions:
D-Alanine + D-Serine + ATP <=> D-Alanyl-D-serine + ADP + Orthophosphate (R09595, EC 6.3.2.35)

Pathways:
Vancomycin resistance (map01502)

Cross-references:
PubChem: 135626186
